Reaction: NADH + H(+) + O2 + monofluorobenzene = 4-fluorophenol + NAD(+) + H2O
Mass and charge balanced.
Compounds:
- NADH (MNXM10; chebi:57945), C21H27N7O14P2, charge -2, SMILES NC(=O)C1=CN([C@@H]2O[C@H](COP(=O)([O-])OP(=O)([O-])OC[C@H]3O[C@@H](N4C=NC5=C4N=CN=C5N)[C@H](O)[C@@H]3O)[C@@H](O)[C@H]2O)C=CC1
- H(+) (MNXM1; mnx:PROTON), H, charge 1, SMILES [H+]
- O2 (MNXM735438; chebi:15379), O2, charge 0, SMILES O=O
- monofluorobenzene (MNXM7534; chebi:5115), C6H5F, charge 0, SMILES FC1=CC=CC=C1
- 4-fluorophenol (MNXM37453; chebi:42533), C6H5FO, charge 0, SMILES OC1=CC=C(F)C=C1
- NAD(+) (MNXM8; chebi:57540), C21H26N7O14P2, charge -1, SMILES NC(=O)C1=CC=C[N+]([C@@H]2O[C@H](COP(=O)([O-])OP(=O)([O-])OC[C@H]3O[C@@H](N4C=NC5=C4N=CN=C5N)[C@H](O)[C@@H]3O)[C@@H](O)[C@H]2O)=C1
- H2O (WATER; mnx:WATER), H2O, charge 0, SMILES [H]O[H]

The same reaction in each source database:
- MetaCyc: fluorobenzene + dioxygen + NADH + H+ => 4-fluorophenol + H2O + NAD+
- ModelSEED: NADH + O2 + H+ + Fluorobenzene = H2O + NAD + 4-Fluorophenol

Names: toluene 4-monooxygenase
EC numbers: 1.14.13.236 (toluene 4-monooxygenase)
Source identifiers: MetaCyc RXN-18390, ModelSEED rxn44806
MetaNetX MNXR185948
